PRS2 (SGD:S000000901)
Organism: Saccharomyces cerevisiae S288C
Type: Gene Ontology causal activity model

Annotated activities:
- PRS2 acts in 5-phosphoribose 1-diphosphate biosynthetic process [mutant phenotype: PMID 10212224]
Other statements:
- PRS2 (contributes to ribose phosphate diphosphokinase activity) [genetic interaction: PMID 15280369]
- PRS2 (located in cytoplasm) [high throughput direct assay: PMID 14562095]
- PRS2 (part of ribose phosphate diphosphokinase complex) [direct assay: PMID 15280369]